Organism: Homo sapiens

Ligands in cell-cell communication lists:
1. CE(18:1(11Z)): listed by MetaLinksDB; metabolite inhibition; score 806
2. Ethanol: listed by MetaLinksDB; metabolite activation; score 804
3. IL16 (Pro-interleukin-16): listed by NicheNet v1; predicted

Receptor: KCNJ2
Protein name: Inward rectifier potassium channel 2